Pathway figure: The NO signaling pathway in PAH and CTEPH pathogenesis16 (amended from Buglioni and Burnett
Paper: Switching to riociguat: a potential treatment strategy for the management of CTEPH and PAH. Raymond L. Benza, et al. Pulm Circ. 2020 Jan-Mar;10(1):2045894019837849. PMC7074518, F2
Candidate Homo sapiens genes, from OCR of the figure and alias matching: GCA, NOS1, NOS2, NOS3, PRKG1, SGCB, NT5C2

Caption: The role of the NO signaling pathway in PAH and CTEPH pathogenesis16 (amended from Buglioni and Burnett. Annu Rev Med 2016; 67: 229–243). cGMP, cyclic guanosine monophosphate; GC-A, particulate guanylate cyclase A; GTP, guanosine triphosphate; NO, nitric oxide; NOS, nitric oxide synthase; PDE, phosphodiesterase; PKG, cGMP-dependent protein kinase; sGC, soluble guanylate cyclase.
